TC 8.A: Auxiliary transport proteins

Auxiliary transport proteins. Proteins that in some way facilitate transport across one or more biological membranes but do not themselves participate directly in transport are included in this class. These proteins always function in conjunction with one or more established transport systems. They may provide a function connected with energy coupling to transport, play a structural role in complex formation, serve a biogenic or stability function or function in regulation.
8.A.23 The Basigin (Basigin) Family
8.A.28 The Ankyrin (Ankyrin) Family
8.A.65 The Endoplasmic Reticulum (ER)-Plasma Membrane (PM) Junctional Competence Regulator (TMEM110) Family
8.A.96 The TMEM70 (TMEM70) Family
8.A.101 The TMEM263 (TMEM263) Family
8.A.102 The Reticulon (Reticulon) Family
8.A.110 The Junctophilin (JP) Family
8.A.117 The Neuroligin (Nlg) Family
8.A.123 The Cytokine Expression and Secretion Mediator and V-type ATPase regulator, TMEM9 (TMEM9) Family
8.A.134 The Vezatin (Vezatin) Family
8.A.137 The Clathrin (Clathrin) Family
8.A.143 The TMEM132 (TMEM132) Family
8.A.144 The Nicalin (Nicalin) Family
8.A.145 The TMEM147 (TMEM147) Family
8.A.154 The Retinoschisin (RS1) Family
8.A.155 The Curt Protein (CurtP) Family
8.A.157 The Optineurin (OPTN) Family
8.A.160 The Catenin (Catenin) Family
8.A.162 The Cereblon (CRBN) Family
8.A.165 The Calnexin (Calnexin) Family
8.A.167 The Mitoguardin (MIGA) Family
8.A.168 The Glycophorin (GPh) Family
8.A.170 The B9-Domain Protein Complex Diffusion Barrier for Ciliary Membrane Proteins (CB9DB) Family
8.A.173 The Tubulin (Tubulin) Family
8.A.176 The Gephyrin (GPHN) Family
8.A.178 The Lipase Atg15 (Atg15) Family
8.A.185 The Mitolamban (Mtlbn) Family
8.A.187 The Podocalyxin (PODXL) Family
8.A.192 The DnaJ Homolog (DnaJ) Family
8.A.194 The Sorting Nexin (SNX) Family
8.A.196 The Tapasin (Tapasin) Family
8.A.197 The Ephrin (Ephrin) Family
8.A.198 The Salmonella Transmembrane Effector of the SPI-2 Type III Secretion System, SteD, (SteD) Family
8.A.200 The LMxysn (LMxysn) Family
8.A.204 The Cadhesin (CDH) Family
8.A.205 The Tmem65 (Tmem65) Family
8.A.222 The Huntingtin (HTT) Family
8.A.226 The Dusky-like (Dyl) Family
8.A.230 The Tmem72 (Tmem72) Family
8.A.233 The Scotin (Shisa-5) Family
8.A.251 The Septin (Septin) Family
8.A.252 The Heme Oxidase (HO) Family
8.A.253 The TMEM45A (TMEM45A) Family

8.A.1  The Membrane Fusion Protein (MFP) Family
8.A.2  The Secretin Auxiliary Lipoprotein (SAL) Family
8.A.3  The Cytoplasmic Membrane-Periplasmic Auxiliary-1 (MPA1) Protein with Cytoplasmic (C) Domain (MPA1-C or MPA1+C) Family
8.A.4  The Cytoplasmic Membrane-Periplasmic Auxiliary-2 (MPA2) Family
8.A.5  The Voltage-gated K+ Channel β-subunit (Kvβ) Family
8.A.6  The Auxiliary Nutrient Transporter (ANT) Family
8.A.7  The Phosphotransferase System Enzyme I (EI) Family
8.A.8  The Phosphotransferase System HPr (HPr) Family
8.A.9  The rBAT Transport Accessory Protein (rBAT) Family
8.A.10  The Slow Voltage-gated K+ Channel Accessory Protein (MinK) Family
8.A.11  The Immunophilin-like Prolyl:peptidyl Isomerase Regulator (I-PPI) Family
8.A.12  The ABC Bacteriocin Exporter Accessory Protein (BEA) Family
8.A.13  The Tetratricopeptide Repeat (Tpr1) Family
8.A.14  The Ca2+-activated K+ Channel Auxiliary Subunit Slowpoke-β (Sloβ) Family
8.A.15  The K+ Channel Accessory Protein (KChAP) Family
8.A.16  The Ca+ Channel Auxiliary Subunit γ1-γ8 (CCAγ) Family
8.A.17  The Na+ Channel Auxiliary Subunit β1-β4 (SCA-β) Family
8.A.18  The Ca2+ Channel Auxiliary Subunit α2δ Types 1-4 (CCA-α2δ) Family
8.A.19  The Sodium Channel Auxiliary Subunit TipE (SCAT) Family
8.A.20  The Plant/Algal/Chlorella Nitrate Transporter Accessory Protein (Nar2.1) Family
8.A.21  The Stomatin/Podocin/Band 7/Nephrosis.2/SPFH (Stomatin) Family
8.A.22  The Ca2+ Channel Auxiliary Subunit β Types 1-4 (CCA-β) Family
8.A.23  The Basigin (Basigin) Family
8.A.24  The Ezrin/Radixin/Moesin-binding Phosphoprotein 50 (EBP50) Family
8.A.25  The Ezrin/Radixin/Moesin (Ezrin) Family
8.A.26  The Caveolin (Caveolin) Family
8.A.27  The CDC50 P-type ATPase Lipid Flippase Subunit (CDC50) Family
8.A.28  The Ankyrin (Ankyrin) Family
8.A.29  The Homer1 (Homer1) Family of Excitation-Contraction Coupling Proteins
8.A.30  The Nedd4-Family Interacting Protein-2 (Nedd4) Family
8.A.31  The Ly-6 Neurotoxin-like Protein1 Precursor (Lynx1) Family
8.A.32  The β-Amyloid Cleaving Enzyme (BACE1) Family
8.A.33  The Fatty Acid Binding Protein (FABP) Family
8.A.34  The Endophilin (Endophilin) Family
8.A.35  The Mycobacterial Membrane Protein Small (MmpS) Family
8.A.36  The Trp-3 (SPE-41) Interaction Protein (SPE-38) Family
8.A.37  The Hepcidin (Hepcidin) Family
8.A.38  The Animal Macoilin Regulator of Ion Channels (Macoilin) Family
8.A.39  The Homeobox; Penetratin (Penetratin) Family
8.A.40  The Tetraspanin (Tetraspanin) Family
8.A.41  The Stretch-activated Calcium Channel Auxiliary Protein, Mid1 (Mid1) Family
8.A.42  The small hydrophilic YodL domain/protein (YodL) Family
8.A.43  The NEAT-domain containing methaemoglobin heme sequestration (N-MHS) Family
8.A.44  The Mitochondrial EF Hand Ca2+ Uniporter Regulator (MICU) Family
8.A.45  The Essential MCU Regulator EMRE (EMRE) Family
8.A.46  The Glycan-binding Protein (SusD) Family
8.A.47  The Neuropilin and Tolloid-like (Neto) Family
8.A.48  The Putative Auxiliary Aromatic Acid Exporter (AaeX) Family
8.A.49  The Klotho Auxiliary Protein (Klotho) Family
8.A.50  The AcrZ RND auxiliary subunit (AcrZ) Family
8.A.51  The Dipeptidyl-aminopeptidase-like Protein 6 beta subunit of Kv4 channels (DPP6) Family
8.A.52  The Ubiquitin-related Protein Degradation (UPD) Family
8.A.53  The CLC-K Accessory Subunit, Barttin, (Barttin) Family
8.A.54  The Integrin (Integrin) Family
8.A.55  The IZUMO Sperm-Egg Fusion Protein 1 (IZUMO1) Family
8.A.56  The Wntless Protein (Wls) Family
8.A.57  The Wolfram Syndrome or Wolframin (Wolframin) Family
8.A.58  The Dispanin (Dispanin) Family
8.A.59  The SLC and TCST-Associated Component (STAC-A) Family
8.A.60  The Transmembrane protein 139 (TMEM139) Family
8.A.61  The Endoplasmic Reticulum-derived Vesicle Protein, Erv14 (Erv14) Family
8.A.62  The Transmembrane and Ubiquitin-like domain-containing Protein 1 (Tmub1) Family
8.A.63  The Sigma Non-opioid Intracellular Receptor (S1R) Family
8.A.64  The Phosphoinositide-interacting Protein (PIRT) Family
8.A.65  The Endoplasmic Reticulum (ER)-Plasma Membrane (PM) Junctional Competence Regulator (TMEM110) Family
8.A.66  The Dystrophin (Dystrophin) Family
8.A.67  The Os-9 Quality Control (ERAD) Protein (Os-9) Family
8.A.68  The Endomembrane protein-70 (EMP70) Family
8.A.69  The Pro-apoptotic Bcl-2-Family Protein Bim (Bim) Family
8.A.70  The Endomembrane Morphogenesis TMEM170A (TMEM170A) Family
8.A.71  The RIC3 Protein (RIC3) Family
8.A.72  The Immune Evasion Protein, ICP47 (ICP47) Family
8.A.73  The Mitochondrial ATP synthase Stress-responsive Protein (MASP) Family
8.A.74  The TM9 or Phg1 Targeting Receptor (Phg1) Family
8.A.75  The Transmembrane 4 L6 (TM4L6) Family
8.A.76  The TMEM60/185A/203 or PF14967 (TMEM60/185A/203) Family
8.A.77  The Sheddase (Sheddase) Family
8.A.78  The Insulin Secretion-regulating Lipid Transporter TMEM24 (TMEM24) Family
8.A.79  The 3 TMS cyd Operon Protein, CydX (CydX) Family
8.A.80  The (Pro)Renin Receptor (PRR) Family
8.A.81  The S100 Calcium-binding protein (S100) Family
8.A.82  The Calmodulin Calcium Binding Protein (Calmodulin) Family
8.A.83  The Shisa6 Regulator of Short-term Neuronal Synaptic Plasticity (Shisa) Family
8.A.84  The Insulin Secretion Regulator TMEM59 (TMEM59) Family
8.A.85  The Guanylate Cyclase (GC) Family
8.A.86  The Chloroplast Trigalactosyldiacylglycerol-5 (TGD5) Family.
8.A.87  The TBC1 Domain (TBC1) Family
8.A.88  The calciquestrin (CASQ) Family
8.A.90  The Uroplakin 2/3 (UPK2/3) Family
8.A.91  The Syntaxin (Syntaxin) Family
8.A.92  The G-Protein αβγ Complex (GPC) Family
8.A.93  The Sigma2 Receptor or TMEM97 (S2R) Family
8.A.94  The Adiponectin (Adiponectin) Family
8.A.95  The Transmembrane and TPR Repeat-containing Protein 3 (TMTC3) Family
8.A.96  The TMEM70 (TMEM70) Family
8.A.97  The EPG-3/VMP1 (EPG/VPM) Scramblase Family
8.A.98  The 14-3-3 protein (14-3-3) Family
8.A.99  The BLP Braun's Lipoprotein (Lpp) Family
8.A.101  The TMEM263 (TMEM263) Family
8.A.102  The Reticulon (Reticulon) Family
8.A.103  The Secretory Carrier-Associated Membrane Protein (SCAMP) Family
8.A.104  The 5'-AMP-activated protein kinase (AMPK) Family
8.A.105  The Multi-Copper-containing Ferroxidase (MCFO) Family
8.A.106  The Caltrin/Peptide YY (Caltrin) Family
8.A.107  The V-type ATPase assembly factor, ATP6AP1 (ATP6AP1) Family
8.A.108  The Curvature-stabilizing Protein YOP1 (YOP1) Family
8.A.109  The Endoplasmic Reticulum Junction-forming protein (Lunapark) Family
8.A.110  The Junctophilin (JP) Family
8.A.111  The Store-operated Ca2+ Entry-associated Regulatory Factor (SARAF) Family
8.A.112  The Respiratory Supercomplex Factor (Rcf) Family
8.A.113  The Tentonin or TMEM150 (TMEM150) Family
8.A.114  The Huntington-interacting Protein 14 (HIP14) Family
8.A.115  The Transmembrane Protein 223 (TMEM223) Family
8.A.116  The Transmembrane Inner Ear (TMIE) Family
8.A.117  The Neuroligin (Nlg) Family
8.A.118  The Na+K+-ATPase Beta-Subunit Interacting NKAIN (NKAIN) Family
8.A.119  The Potassium Channel Regulatory Protein Sup-10 (Sup-10) Family
8.A.120  The Mitochondrial StAR-related Lipid Transfer Protein (StAR) Family
8.A.121  The Transmembrane Protein 237 (TMEM237) Family
8.A.122  The Vesicular Membrane Neurensin/TMEM74 (Neurensin/TMEM74) Family
8.A.123  The Cytokine Expression and Secretion Mediator and V-type ATPase regulator, TMEM9 (TMEM9) Family
8.A.124  The Tetra Spanning Protein 1 (Tts1) Family
8.A.125  The Cleft Lip and Palate Transmembrane Protein 1 (Clptm1) Family
8.A.126  The Nuclear Receptor Coactivator 7 (NCOA7) Family
8.A.127  The Receptor Activity-Modifying Protein (RAMP) Family
8.A.128  The Signaling Adaptor Protein KARAP/DAP12/TYROBP (SAP-KDT) Family
8.A.129  The Blood Vessel Epicardial Substance (BVES) Family
8.A.130  The Transmembrane Protein 204 (TMEM204) Family
8.A.131  The Transmembrane Protease Serine 3 (TMPRSS3) Family
8.A.132  The Interferon/Interleukin Receptor (IIR) Family
8.A.133  The SIAH1 E3 ubiquitin-protein ligase (SIAH1) Family
8.A.134  The Vezatin (Vezatin) Family
8.A.135  The Trp Cation Channel Auxiliary Subunit, InaF (InaF) Family
8.A.136  The Alpha/Beta-Arrestin (ARRB) Family
8.A.137  The Clathrin (Clathrin) Family
8.A.138  The Constitutive Expresser of Pathogenesis-related 5 (CPR5) Family
8.A.139  The Angiotensin-converting Enzyme 2 (ACE2) Family
8.A.140  The Lymphoid-restricted Membrane Protein (LRMP) Family
8.A.141  The Eros Chaperone Protein (Eros) Family
8.A.142  The PAT Intramembrane Chaperone Complex (PAT) Family
8.A.143  The TMEM132 (TMEM132) Family
8.A.144  The Nicalin (Nicalin) Family
8.A.145  The TMEM147 (TMEM147) Family
8.A.146  The Nodal Modulator (NOMO) Family
8.A.147  The Peroxiredoxin Heme-binding Protein, Tpx1 (Tpx1) Family
8.A.148  The Plasma Membrane Organizing Center, Eisosome (Eisosome) Family
8.A.149  The Cytoskeleton-associated Protein 4 (CKAP4) Family
8.A.150  The Mitochondrial Metalloendopeptidase OMA1 (OMA1) Family
8.A.151  The IP₃R binding protein released with inositol 1,4,5-trisphosphate (IRBIT) Family
8.A.152  The Interleukin Receptor (ILR) Family
8.A.153  The Regulator of the Flagellar Protein Export Apparatus, FliK (FliK) Family.
8.A.154  The Retinoschisin (RS1) Family
8.A.155  The Curt Protein (CurtP) Family
8.A.156  The MICOS Complex (MICOS-C) Family
8.A.157  The Optineurin (OPTN) Family
8.A.159  The MARCH Ubiquitin Ligase (MARCH) Family
8.A.160  The Catenin (Catenin) Family
8.A.161  The Acyl Protein Thioesterase (APTE) Family
8.A.162  The Cereblon (CRBN) Family
8.A.163  The HSP90/CDC37 (HSP90/CDC37) Family
8.A.164  The Integral Membrane Carbonic Anhydrase XI (CA9) Family
8.A.165  The Calnexin (Calnexin) Family
8.A.166  The Mitochondrial Fission Factor (MFF) Family
8.A.167  The Mitoguardin (MIGA) Family
8.A.168  The Glycophorin (GPh) Family
8.A.169  The Fungal Inheritance of Cortical ER protein 2 (ICE2) Family
8.A.170  The B9-Domain Protein Complex Diffusion Barrier for Ciliary Membrane Proteins (CB9DB) Family
8.A.171  The Transmembrane Protein 168 (TMEM168) Family
8.A.172  The α-Crystallin Chaperone (CryA) Family
8.A.173  The Tubulin (Tubulin) Family
8.A.174  The Cytochrome c Oxidase COX15 Assembly Protein (COX15) Family
8.A.175  The Vasculature Complexity and Connectivity (VCC) Family
8.A.176  The Gephyrin (GPHN) Family
8.A.177  The Tumor Necrosis Factor Ligand Member 6 (TNFL6) Family
8.A.178  The Lipase Atg15 (Atg15) Family
8.A.179  The Novel Acetylcholine Receptor Chaperone (NACHO) Family
8.A.180  The Retinol-binding protein (RBP) Family
8.A.181  The TMEM242 Protein Complex Assembly Factor (TMEM242) Family
8.A.182  The Mitochondrial Cytochrome c Oxidase Assembly Protein, COX20 (COX20) Family
8.A.183  The RelA-associated Inhibitor (RAI) Family
8.A.184  The TransMembrane Protein Tmem160 (Tmem160) Family
8.A.185  The Mitolamban (Mtlbn) Family
8.A.186  The Stereocilin, STRC, Protein (STRC) Family
8.A.187  The Podocalyxin (PODXL) Family
8.A.188  The Rictor/mTORC2 (Rictor) Family
8.A.189  The AP-4 Complex Accessory Subunit RUSC2 (RUSC2) Family
8.A.190  The Allergen Asp F2-like Protein (Asp F2) Family
8.A.191  The Translocon-associated Protein Subunit beta (TPS-Beta) Family
8.A.192  The DnaJ Homolog (DnaJ) Family
8.A.193  The Phosphate Transporter Regulator Tmem174 (Tmem174) Family
8.A.194  The Sorting Nexin (SNX) Family
8.A.195  The Erlin1/2 Complex (Erlin) Family
8.A.196  The Tapasin (Tapasin) Family
8.A.197  The Ephrin (Ephrin) Family
8.A.198  The Salmonella Transmembrane Effector of the SPI-2 Type III Secretion System, SteD, (SteD) Family
8.A.199  The Sarcolamban (Sarcolamban) Family
8.A.200  The LMxysn (LMxysn) Family
8.A.201  The PacL1 Chaparone Protein (PacL1) Family
8.A.202  The Proline-rich Receptor (PrR) Family
8.A.203  The Adaptor Protein 4 Chaparone (AAGAB) Family
8.A.204  The Cadhesin (CDH) Family
8.A.205  The Tmem65 (Tmem65) Family
8.A.206  The Zip8 Regulator 1 (Zip8R1) Family
8.A.207  The Zip8 Regulator 2 (Zip8R2) Family
8.A.208  The Lysosomal Enzyme Trafficking Factor (LYSET) Family
8.A.209  The TMEM214 Glucose Transporter Regulator (TMEM214) Family
8.A.210  The Plasma Membrane Repair (PMR) Family
8.A.211  The PP2C.D Phosphatase SAL1 (SAL1) Family
8.A.212  The d-Amino Acid Peptidase (dAAP) Family
8.A.213  The Bon Domain-containing Protein (Bon DP) Family
8.A.214  Cation Channel Sperm-associated Auxiliary Subunit, TMEM249, (TMEM249) Family
8.A.215  The Plasmalemma Vesicle-associated Protein (PLVAP) Family
8.A.216  The Golgi SNAP Receptor Complex, Member 1 (GOSR1) Family
8.A.217  The Apoptosis Cell Death Regulator (ACDR) Family
8.A.218  The Triggering Receptor Expressed on Myeloid Cells 2 (TREM2) Family
8.A.219  The Proline-rich Anti-Microbial Peptide (PrAMP) Family
8.A.220  The n-type Redox-active Conjugated Oligoelectrolyte (RaCOE) Family
8.A.221  The Very Long Chain Fatty Acid Elongase (VLCFA-E) Family
8.A.222  The Huntingtin (HTT) Family
8.A.223  The Translocated Intimin Receptor (TIR) Family
8.A.224  The Splicing factor, Arginine/Serine-rich 19 (SCAF1) Family
8.A.225  The Vacuolar Protein Sorting-associated Protein (VPS) Family
8.A.226  The Dusky-like (Dyl) Family
8.A.227  The Transmembrane Protein 79 (TMEM79) Family
8.A.228  The Collapsin Response Mediator Protein 2 (CRMP2) Family
8.A.229  The Chlamydial Inclusion Membrane Protein, MrcA (MrcA) Family
8.A.230  The Tmem72 (Tmem72) Family
8.A.231  The Quiver/Sleepless//Dreammist (QSD) Family
8.A.232  The Phospholipase A (PlaA)/Accesory Protein (PlaS) (PlaAS) Family
8.A.233  The Scotin (Shisa-5) Family
8.A.234  The Modifier of Hyperactive ACD6 (MHA1) Family
8.A.235  The Chaparone Protein, Xport-A (Xprot-A) Family
8.A.236  The Sugarcane Mosaic Virus 6K2 Protein (ScMV-6K2) Family
8.A.237  The Tumor-associated Calcium Signal Transducer 2 (TACSTD2) Family
8.A.238  The Cell Permeabiity Peptide (CPP) Family
8.A.239  The Cox19 Assembly Protein (Cox19) Family
8.A.240  The Metastasis-associated in Colon Cancer protein 1 (MACC1) Family
8.A.241  The Hypoxia-Inducible Factor-1α (HIF) Family
8.A.242  The NAADP-binding Protein (JPT2) Family
8.A.243  The NPPDP-binding Protein, LSM12 (LSM12) Family
8.A.244  The PROTON ATPase TRANSLOCATION CONTROL 1 (PATROL1 ) Family
8.A.245  The Vascular Endothelial Growth Factor (VEGF) Family
8.A.246  The Peroxisome Proliferator-activated Receptor Gamma Coactivator 1-beta (PGC-1a) Family
8.A.247  The Iron-Regulated Secreted Exoprotein (IrsA) Family
8.A.248  The Ras-related Rab GTPase (RrRG) Family
8.A.249  The 26 S Proteosome (26SP) Family
8.A.250  The Tubby-related Protein 3 (TULP3) Family
8.A.251  The Septin (Septin) Family
8.A.252  The Heme Oxidase (HO) Family
8.A.253  The TMEM45A (TMEM45A) Family
8.A.254  The MrdA/MrdB Complex for Synthesis and Positioning of Peptidoglycan (MrdAB) Family
8.A.255  The Mitochondria-Targeting Organic Sensitizer (MTOS) Family
8.A.256  The Transcutaneous auricular Vagus Nerve Stimulation (TaVNS) Family
8.A.259  Family 8.A.259
8.A.260  Family 8.A.260
8.A.261  Family 8.A.261
8.A.262  Family 8.A.262
8.A.263  Family 8.A.263
8.A.264  Family 8.A.264
8.A.265  Family 8.A.265
8.A.266  Family 8.A.266
8.A.267  Family 8.A.267
8.A.268  Family 8.A.268
8.A.271  Family 8.A.271